# CORO2A
Organism: Homo sapiens
Identifier: Q92828
Protein name: Coronin-2A

Regulation collected from pathway and interaction resources:
- MYC (Myc proto-oncogene protein) inhibits CORO2A [SPIKE; PMID 17093053]
- FOXP3 (Forkhead box protein P3) regulates transcription of CORO2A [HTRIdb; PMID 20554955]

Intercellular roles and location: intracellular, intracellular intercellular related